Relations of Homo sapiens LINC01282 in Comparative Toxicogenomics Database, through Pathway Commons

LINC01282 is affected by sodium arsenite [PMID 29301061].